Reaction: dodecanedioyl-CoA (MNXM1092904) + NADH (MNXM10) + acetyl-CoA (MNXM1104266) + H(+) (MNXM1) + H2O2 (MNXM732620) = tetradecanedioyl-CoA (MNXM1101949) + CoA (MNXM727276) + O2 (MNXM735438) + NAD(+) (MNXM8) + H2O (WATER)
Mass and charge balanced.
Compounds:
- dodecanedioyl-CoA (MNXM1092904; chebi:76315), C33H51N7O19P3S, charge -5, SMILES CC(C)(COP(=O)([O-])OP(=O)([O-])OC[C@H]1O[C@@H](N2C=NC3=C2N=CN=C3N)[C@H](O)[C@@H]1OP(=O)([O-])[O-])[C@@H](O)C(=O)NCCC(=O)NCCSC(=O)CCCCCCCCCCC(=O)[O-]
- NADH (MNXM10; chebi:57945), C21H27N7O14P2, charge -2, SMILES NC(=O)C1=CN([C@@H]2O[C@H](COP(=O)([O-])OP(=O)([O-])OC[C@H]3O[C@@H](N4C=NC5=C4N=CN=C5N)[C@H](O)[C@@H]3O)[C@@H](O)[C@H]2O)C=CC1
- acetyl-CoA (MNXM1104266; chebi:57288), C23H34N7O17P3S, charge -4, SMILES CC(=O)SCCNC(=O)CCNC(=O)[C@H](O)C(C)(C)COP(=O)([O-])OP(=O)([O-])OC[C@H]1O[C@@H](N2C=NC3=C2N=CN=C3N)[C@H](O)[C@@H]1OP(=O)([O-])[O-]
- H(+) (MNXM1; mnx:PROTON), H, charge 1, SMILES [H+]
- H2O2 (MNXM732620; chebi:16240), H2O2, charge 0, SMILES [H]OO[H]
- tetradecanedioyl-CoA (MNXM1101949; chebi:77084), C35H55N7O19P3S, charge -5, SMILES CC(C)(COP(=O)([O-])OP(=O)([O-])OC[C@H]1O[C@@H](N2C=NC3=C2N=CN=C3N)[C@H](O)[C@@H]1OP(=O)([O-])[O-])[C@@H](O)C(=O)NCCC(=O)NCCSC(=O)CCCCCCCCCCCCC(=O)[O-]
- CoA (MNXM727276; chebi:57287), C21H32N7O16P3S, charge -4, SMILES CC(C)(COP(=O)([O-])OP(=O)([O-])OC[C@H]1O[C@@H](N2C=NC3=C2N=CN=C3N)[C@H](O)[C@@H]1OP(=O)([O-])[O-])[C@@H](O)C(=O)NCCC(=O)NCCS
- O2 (MNXM735438; chebi:15379), O2, charge 0, SMILES O=O
- NAD(+) (MNXM8; chebi:57540), C21H26N7O14P2, charge -1, SMILES NC(=O)C1=CC=C[N+]([C@@H]2O[C@H](COP(=O)([O-])OP(=O)([O-])OC[C@H]3O[C@@H](N4C=NC5=C4N=CN=C5N)[C@H](O)[C@@H]3O)[C@@H](O)[C@H]2O)=C1
- H2O (WATER; mnx:WATER), H2O, charge 0, SMILES [H]O[H]

The same reaction in each source database:
- BiGG: Acetyl-CoA + Hydrogen peroxide + H+ + Nicotinamide adenine dinucleotide - reduced + Dodecanedioyl Coenzyme A = Coenzyme A + H2O H2O + Nicotinamide adenine dinucleotide + O2 O2 + Tetradecanedioyl Coenzyme A
- VMH: Nicotinamide adenine dinucleotide + Coenzyme A + O2 + Water + tetradecanedioylcoa => h + Nicotinamide adenine dinucleotide - reduced + Acetyl-CoA + Hydrogen peroxide + dodecanedioylcoa

Names: Fatty Acid Beta Oxidation (C14Dc->C12Dc), Peroxisomal

Source identifiers: BiGG FAOXC14DCC12DCx, VMH FAOXC14DCC12DCx
MetaNetX MNXR157345
